MNXR187965: reaction in the MetaNetX namespace

Reaction: fucoxanthinol + H2O = 8,8-dihydroxy-trans-neoxanthin
Mass and charge balanced.

The same reaction in each source database:
- MetaCyc RXN-19206: 8,8-dihydroxy-trans-neoxanthin => fucoxanthinol + H2O
- ModelSEED rxn48379: 8,8-dihydroxy-trans-neoxanthin = H2O + 8-oxo-trans-neoxanthin
